MNXR183210: reaction in the MetaNetX namespace

Reaction: UDP (MNXM1102128) + (GlcNAc)1(Man)1(Ser/Thr)1 (MNXM174068) = UDP-N-acetyl-alpha-D-glucosamine (MNXM1104529) + (Man)1(Ser/Thr)1 (MNXM174098)
Not balanced or not checked.

The same reaction in each source database:
- ModelSEED rxn39837: UDP-N-acetylglucosamine + (Man)1(Ser/Thr)1 = UDP + (GlcNAc)1(Man)1(Ser/Thr)1
